# GDP-beta-L-colitose:NAD+ 4-oxidoreductase (5-epimerizing)
KEGG reaction R10420

[Equation]
GDP-beta-L-colitose + NAD+ <=> GDP-4-dehydro-3,6-dideoxy-alpha-D-mannose + NADH + H+

[Compounds]
- NAD+ (C00003, C21H28N7O14P2)
- NADH (C00004, C21H29N7O14P2)
- H+ (C00080, H)
- GDP-4-dehydro-3,6-dideoxy-alpha-D-mannose (C20612, C16H23N5O14P2)
- GDP-beta-L-colitose (C20613, C16H25N5O14P2)

[Substrate-product pairs]
- NAD+ / NADH (RC00001)
- GDP-4-dehydro-3,6-dideoxy-alpha-D-mannose / GDP-beta-L-colitose (RC00154)

[Pathways]
- Biosynthesis of various nucleotide sugars (map00541)
- Metabolic pathways (map01100)
- Biosynthesis of nucleotide sugars (map01250)

[Modules]
- GDP-L-Col biosynthesis, GDP-Man => GDP-L-Col (M01017)

[Enzymes]
- GDP-L-colitose synthase (EC 1.1.1.356)

[Orthologs]
- GDP-L-colitose synthase (colC, K21130)

[Cross-references]
- RHEA: 36570
